Curated chemical-gene interactions, Comparative Toxicogenomics Database
Organism: Homo sapiens

The compound results in decreased activity of protein:
- SIRT1 (PMID 18482975)

The compound results in increased activity of protein:
- TF (PMID 20978007)

Interactions in context:
- [the compound results in decreased activity of SIRT1 protein] inhibits the reaction [6,8-diallyl 5,7-dihydroxy 2-(2-allyl 3-hydroxy 4-methoxyphenyl)1-H benzo(b)pyran-4-one results in increased phosphorylation of ACACA protein] (PMID 18482975)
- [the compound results in decreased activity of SIRT1 protein] inhibits the reaction [Resveratrol results in increased phosphorylation of ACACA protein] (PMID 18482975)
- the compound inhibits the reaction [Resveratrol results in increased expression of CYP4F2 mRNA] (PMID 21205922)
- the compound promotes the reaction [F2 protein results in increased expression of F3 protein] (PMID 20978007)
- [Histamine co-treated with the compound] results in increased expression of F3 protein (PMID 20978007)
- the compound promotes the reaction [TNF protein results in increased expression of F3 mRNA] (PMID 20978007)
- the compound promotes the reaction [TNF protein results in increased expression of F3 protein] (PMID 20978007)
- the compound promotes the reaction [TNF protein results in increased localization of and results in decreased acetylation of and results in increased activity of RELA protein] (PMID 20978007)

Effects on cell and tissue processes:
- the compound inhibits the reaction [TP53 mutant form inhibits the reaction [Antimycin A results in increased apoptotic process]], in HCT116 Cells (PMID 24040102)

Compound: splitomicin (MeSH C444426)
